# GSC2 (goosecoid homeobox 2)

Organism: Homo sapiens
Source: CollecTRI
Content: signed transcription factor to target gene interactions collected from curated and text-mined resources

Targets with no sign in the literature, counted as activated by default (2):
- TH (tyrosine hydroxylase): TFactS
- GSC2 (goosecoid homeobox 2): ExTRI; PMID 9700206
